A drug

Properties
* Formula: C16H16N2O4S
* Exact mass: 332.0831
* Mol weight: 332.38

Efficacy
* Antibacterial (leprostatic), Antimalarial

Name of this drug: Acedapsone (USAN/INN)
KEGG drug D02751
Also called: Hansolar (TN)

Comment
* Diaminodiphenylsulfone derivative
* Dapsone derivative

Cross-references
* CAS: 77-46-3
* PubChem: 17396909
* LigandBox: D02751
* NIKKAJI: J79.181D
